Class: enzyme

Ligands:
- RN486 (inhibitor, inhibition; pKd 7.4; human; PMID 22228807)
- danusertib (inhibitor, inhibition; pIC50 6.2; human; PMID 17125279)

Target: STE20 like kinase
Family: SLK subfamily
Genes: human SLK; mouse Slk; rat Slk